A pathway curated in 14 organisms.

Members:
- Bifunctional enzyme Fae/Hps (EC 4.2.1.147, 4.1.2.43), 14 proteins: 5,6,7,8-tetrahydromethanopterin + formaldehyde = 5,10-methylenetetrahydromethanopterin + H2O; D-ribulose 5-phosphate + formaldehyde = D-arabino-hex-3-ulose 6-phosphate
- 3-hexulose-6-phosphate isomerase (EC 5.3.1.27), 1 protein: D-arabino-hex-3-ulose 6-phosphate = beta-D-fructose 6-phosphate
- Ribose-5-phosphate isomerase A (EC 5.3.1.6), 1 protein: aldehydo-D-ribose 5-phosphate = D-ribulose 5-phosphate

Pathway: D-ribose 5-phosphate biosynthesis (carbohydrate biosynthesis).
